Working hypothesis for how the PGRN/PIRO axis regulates the formation of multinucleated osteoclasts
Progranulin and a Five Transmembrane Domain-Containing Receptor-like Gene Are the Key Components in Receptor Activator of Nuclear Factor κB (RANK)-dependent Formation of Multinucleated Osteoclasts. Jaemin Oh, et al. J Biol Chem. 2015 Jan 23;290(4):2042-2052. PMC4303659, F10

A working hypothesis for how the PGRN/PIRO axis regulates the formation of multinucleated osteoclasts. RANK downstream may induce endogenous PGRN expression on day 2 in differentiating osteoclasts (pathway I/autocrine), which would then act on an unknown PGRN receptor(s), triggering a second wave of downstream signaling, which culminates in the induction of PIRO on day 3 of differentiation. Up-regulation of PIRO is responsible for cell fusion. Pathway II, a paracrine way, depicts the provision of PGRN from other cell types stimulated by RANKL-engaged OCs, which leads to the activation of unknown PGRN receptor(s) expressed in differentiating osteoclasts to induce PIRO.

Automatic matches of the figure's words to Homo sapiens gene names (unchecked): TRAF6, OSCAR, NFATC1
